High-throughput cluster 102
Organism: Saccharomyces cerevisiae S288C
Source: YHTP2008, clusters from affinity purification and mass spectrometry

Subunits:
- ERD2
- GEA2
- KAP104
- MTR10
- NAB2